Fatty acid synthesis in Acinetobacter baumannii AB0057 (part 2 of 2)
Subsystem of Curated model of A. baumannii AB0057 (BioModels MODEL2406250011), a genome-scale metabolic model of Acinetobacter baumannii AB0057. It holds 147 reactions and 30 genes.

reaction | equation | compartment | EC | gene rule | PMID
10-methyl-undecanoyl-ACPmalonyl-[acyl-carrier-protein] C-acyltransferase (decarboxylating) | 10-methyl-undecanoyl-ACP + H+ + Malonyl-[acyl-carrier protein] => 12-methyl-3-oxo-tridecanoyl-ACP + acyl carrier protein + CO2 | cytoplasm | 2.3.1.41 | unknown gene and g.1744.peg.444 | -
12-methyl-3-oxo-tridecanoyl-ACPNADP+ oxidoreductase | 12-methyl-3-oxo-tridecanoyl-ACP + H+ + NADPH <=> 12-methyl-3-hydroxy-tridecanoyl-ACP + NADP+ | cytoplasm | 1.1.1.100 | g.1744.peg.1254 or g.1744.peg.2890 or g.1744.peg.3383 or g.1744.peg.3440 or g.1744.peg.361 or g.1744.peg.1600 or g.1744.peg.2765 or g.1744.peg.71 | -
12-methyl-trans-tridec-2-enoyl-ACPNAD+ oxidoreductase (A-specific) | 12-methyl-trans-tridec-2-enoyl-ACP + H+ + NADH => 12-methyl-tridecanoyl-ACP + NAD+ | cytoplasm | 1.3.1.9 | g.1744.peg.3537 | -
12-methyl-tridecanoyl-ACPmalonyl-[acyl-carrier-protein] C-acyltransferase (decarboxylating) | 12-methyl-tridecanoyl-ACP + H+ + Malonyl-[acyl-carrier protein] => 14-methyl-3-oxo-pentadecanoyl-ACP + acyl carrier protein + CO2 | cytoplasm | 2.3.1.41 | g.1744.peg.444 and unknown gene | -
14-methyl-3-oxo-pentadecanoyl-ACPNADP+ oxidoreductase | 14-methyl-3-oxo-pentadecanoyl-ACP + H+ + NADPH <=> 14-methyl-3-hydroxy-pentadecanoyl-ACP + NADP+ | cytoplasm | 1.1.1.100 | g.1744.peg.71 or g.1744.peg.2765 or g.1744.peg.1600 or g.1744.peg.2890 or g.1744.peg.1254 or g.1744.peg.361 or g.1744.peg.3440 or g.1744.peg.3383 | -
14-methyl-trans-pentadec-2-enoyl-ACPNAD+ oxidoreductase (A-specific) | 14-methyl-trans-pentadec-2-enoyl-ACP + H+ + NADH => 14-methyl-pentadecanoyl-ACP + NAD+ | cytoplasm | 1.3.1.9 | g.1744.peg.3537 | -
4-methyl-trans-pent-2-enoyl-ACPNAD+ oxidoreductase (A-specific) | 4-methyl-trans-pent-2-enoyl-ACP + H+ + NADH => 4-methyl-pentanoyl-ACP + NAD+ | cytoplasm | 1.3.1.9 | g.1744.peg.3537 | -
4-methyl-pentanoyl-ACPmalonyl-[acyl-carrier-protein] C-acyltransferase (decarboxylating) | 4-methyl-pentanoyl-ACP + H+ + Malonyl-[acyl-carrier protein] => 6-methyl-3-oxo-heptanoyl-ACP + acyl carrier protein + CO2 | cytoplasm | 2.3.1.41 | g.1744.peg.444 and unknown gene | -
6-methyl-3-oxo-heptanoyl-ACPNADP+ oxidoreductase | 6-methyl-3-oxo-heptanoyl-ACP + H+ + NADPH <=> 6-methyl-3-hydroxy-heptanoyl-ACP + NADP+ | cytoplasm | 1.1.1.100 | g.1744.peg.2765 or g.1744.peg.71 or g.1744.peg.1600 or g.1744.peg.361 or g.1744.peg.3383 or g.1744.peg.3440 or g.1744.peg.2890 or g.1744.peg.1254 | -
6-methyl-trans-hept-2-enoyl-ACPNAD+ oxidoreductase (A-specific) | 6-methyl-trans-hept-2-enoyl-ACP + H+ + NADH => 6-methyl-heptanoyl-ACP + NAD+ | cytoplasm | 1.3.1.9 | g.1744.peg.3537 | -
6-methyl-heptanoyl-ACPmalonyl-[acyl-carrier-protein] C-acyltransferase (decarboxylating) | 6-methyl-heptanoyl-ACP + H+ + Malonyl-[acyl-carrier protein] => 8-methyl-3-oxo-nonanoyl-ACP + acyl carrier protein + CO2 | cytoplasm | 2.3.1.41 | unknown gene and g.1744.peg.444 | -
8-methyl-3-oxo-nonanoyl-ACPNADP+ oxidoreductase | 8-methyl-3-oxo-nonanoyl-ACP + H+ + NADPH <=> 8-methyl-3-hydroxy-nonanoyl-ACP + NADP+ | cytoplasm | 1.1.1.100 | g.1744.peg.2765 or g.1744.peg.71 or g.1744.peg.1600 or g.1744.peg.2890 or g.1744.peg.1254 or g.1744.peg.361 or g.1744.peg.3440 or g.1744.peg.3383 | -
8-methyl-trans-non-2-enoyl-ACPNAD+ oxidoreductase (A-specific) | 8-methyl-trans-non-2-enoyl-ACP + H+ + NADH => 8-methyl-nonanoyl-ACP + NAD+ | cytoplasm | 1.3.1.9 | g.1744.peg.3537 | -
8-methyl-nonanoyl-ACPmalonyl-[acyl-carrier-protein] C-acyltransferase (decarboxylating) | 8-methyl-nonanoyl-ACP + H+ + Malonyl-[acyl-carrier protein] => 10-methyl-3-oxo-undecanoyl-ACP + acyl carrier protein + CO2 | cytoplasm | 2.3.1.41 | unknown gene and g.1744.peg.444 | -
10-methyl-3-oxo-undecanoyl-ACPNADP+ oxidoreductase | 10-methyl-3-oxo-undecanoyl-ACP + H+ + NADPH <=> 10-methyl-3-hydroxy-undecanoyl-ACP + NADP+ | cytoplasm | 1.1.1.100 | g.1744.peg.71 or g.1744.peg.2765 or g.1744.peg.1600 or g.1744.peg.2890 or g.1744.peg.1254 or g.1744.peg.361 or g.1744.peg.3440 or g.1744.peg.3383 | -
3-hydroxyacyl-CoA dehydratase (3-hydroxyisobutyryl-CoA) (mitochondria) | 2-Methylprop-2-enoyl-CoA + H2O => (S)-3-Hydroxyisobutyryl-CoA | cytoplasm | 4.2.1.17 | g.1744.peg.3726 or g.1744.peg.935 or g.1744.peg.3127 or g.1744.peg.297 or g.1744.peg.3175 or g.1744.peg.2739 | -
2-Methylprop-2-enoyl-CoA (2-Methylbut-2-enoyl-CoA) | 2-methylcrotonoyl-CoA(4-) + H2O <=> (2S,3S)-3-hydroxy-2-methylbutanoyl-CoA(4-) | cytoplasm | 4.2.1.17 | g.1744.peg.297 or g.1744.peg.3127 or g.1744.peg.3175 or g.1744.peg.2739 or g.1744.peg.3726 or g.1744.peg.935 or g.1744.peg.2859 | -
3 hydroxyacyl CoA dehydrogenase  2 Methylacetoacetyl CoA | (2S,3S)-3-hydroxy-2-methylbutanoyl-CoA(4-) + NAD+ <=> 2-methylacetoacetyl-CoA(4-) + H+ + NADH | cytoplasm | 1.1.1.35, 1.1.1.178 | (g.1744.peg.2859 and (g.1744.peg.350 or g.1744.peg.3127 or g.1744.peg.6 or g.1744.peg.2859)) or g.1744.peg.2859 or g.1744.peg.6 or g.1744.peg.3127 or g.1744.peg.350 | -
Fatty acid  CoA ligase  tetradecanoate | ATP + CoA + tetradecanoate (n-C14:0) <=> AMP + Diphosphate + Tetradecanoyl-CoA (n-C14:0CoA) | cytoplasm | - | g.1744.peg.3186 or g.1744.peg.897 or g.1744.peg.3757 or g.1744.peg.293 or g.1744.peg.1227 or g.1744.peg.760 | -
Fatty acid  CoA ligase  hexadecanoate | ATP + CoA + Hexadecanoate (n-C16:0) <=> AMP + Palmitoyl-CoA (n-C16:0CoA) + Diphosphate | cytoplasm | 6.2.1.3 | g.1744.peg.293 or g.1744.peg.3757 or g.1744.peg.897 or g.1744.peg.3186 or g.1744.peg.760 or g.1744.peg.1227 | -
Fatty acid  CoA ligase  hexadecenoate | ATP + CoA + Hexadecenoate (n-C16:1) <=> AMP + Hexadecenoyl-CoA (n-C16:1CoA) + Diphosphate | cytoplasm | - | g.1744.peg.1227 or g.1744.peg.760 or g.1744.peg.3186 or g.1744.peg.897 or g.1744.peg.3757 or g.1744.peg.293 | -
Fatty acid  CoA ligase  octadecanoate | ATP + CoA + octadecanoate (n-C18:0) <=> AMP + Diphosphate + Stearoyl-CoA (n-C18:0CoA) | cytoplasm | 6.2.1.3 | g.1744.peg.897 or g.1744.peg.3186 or g.1744.peg.293 or g.1744.peg.3757 or g.1744.peg.1227 or g.1744.peg.760 | -
Fatty acid  CoA ligase  octadecenoate | ATP + CoA + octadecenoate (n-C18:1) <=> AMP + Octadecenoyl-CoA (n-C18:1CoA) + Diphosphate | cytoplasm | - | g.1744.peg.897 or g.1744.peg.3186 or g.1744.peg.293 or g.1744.peg.3757 or g.1744.peg.1227 or g.1744.peg.760 | -
fatty-acid--CoA ligase (ANTEISO15) | ATP + CoA + Fatty acid (Anteiso-C15:0) <=> fa4coa,Anteiso-C15:0 CoA Anteisopentadecanoyl-CoA + AMP + Diphosphate | cytoplasm | 6.2.1.3 | g.1744.peg.897 or g.1744.peg.3186 or g.1744.peg.293 or g.1744.peg.3757 or g.1744.peg.1227 or g.1744.peg.760 | -
fatty-acid--CoA ligase (ANTEISO17) | ATP + CoA + Fatty acid (Anteiso-C17:0) <=> fa12coa,Anteiso-C17:0 CoA Anteisoheptadecanoyl-CoA + AMP + Diphosphate | cytoplasm | 6.2.1.3 | g.1744.peg.1227 or g.1744.peg.760 or g.1744.peg.3186 or g.1744.peg.897 or g.1744.peg.3757 or g.1744.peg.293 | -
fatty-acid--CoA ligase (ISO14) | ATP + CoA + Fatty acid (Iso-C14:0) <=> AMP + fa1coa,Iso-C14:0 CoA Isotetradecanoyl-CoA + Diphosphate | cytoplasm | 6.2.1.3 | g.1744.peg.760 or g.1744.peg.1227 or g.1744.peg.3757 or g.1744.peg.293 or g.1744.peg.3186 or g.1744.peg.897 | -
fatty-acid--CoA ligase (ISO15) | ATP + CoA + Fatty acid (Iso-C15:0) <=> AMP + fa3coa,Iso-C15:0 CoA Isopentadecanoyl-CoA + Diphosphate | cytoplasm | 6.2.1.3 | g.1744.peg.1227 or g.1744.peg.760 or g.1744.peg.3186 or g.1744.peg.897 or g.1744.peg.3757 or g.1744.peg.293 | -
fatty-acid--CoA ligase (ISO16) | ATP + CoA + Fatty acid (iso-C16:0) <=> AMP + fa6coa,Iso-C16:0 CoA Isohexadecanoyl-CoA + Diphosphate | cytoplasm | 6.2.1.3 | g.1744.peg.760 or g.1744.peg.1227 or g.1744.peg.293 or g.1744.peg.3757 or g.1744.peg.897 or g.1744.peg.3186 | -
fatty-acid--CoA ligase (ISO17) | ATP + CoA + Fatty acid (Iso-C17:0) <=> AMP + fa11coa, Iso-C17:0 CoA Isoheptadecanoyl-CoA + Diphosphate | cytoplasm | 6.2.1.3 | g.1744.peg.1227 or g.1744.peg.760 or g.1744.peg.3186 or g.1744.peg.897 or g.1744.peg.3757 or g.1744.peg.293 | -
3-hydroxyacyl-CoA dehydrogenase (acetoacetyl-CoA) | Acetoacetyl-CoA + H+ + NADH <=> (S)-3-hydroxybutanoyl-CoA(4-) + NAD+ | cytoplasm | 1.1.1.35 | (g.1744.peg.2859 and (g.1744.peg.2859 or g.1744.peg.6 or g.1744.peg.3127 or g.1744.peg.350)) or g.1744.peg.3127 or g.1744.peg.350 or g.1744.peg.2859 or g.1744.peg.6 | -
3-hydroxyacyl-CoA dehydratase (3-hydroxybutanoyl-CoA) | (S)-3-hydroxybutanoyl-CoA(4-) <=> crotonoyl-CoA(4-) + H2O | cytoplasm | 4.2.1.17, 4.2.1.150, 4.2.1.55 | g.1744.peg.2739 or g.1744.peg.3175 or g.1744.peg.297 or g.1744.peg.3127 or g.1744.peg.935 or g.1744.peg.3726 | -
3-hydroxyacyl-CoA dehydrogenase (3-oxohexanoyl-CoA) | 3-Oxohexanoyl-CoA + H+ + NADH <=> (S)-3-Hydroxyhexanoyl-CoA + NAD+ | cytoplasm | 1.1.1.35, 1.1.1.211 | ((g.1744.peg.6 or g.1744.peg.2859 or g.1744.peg.350 or g.1744.peg.3127) and g.1744.peg.2859) or g.1744.peg.2859 or g.1744.peg.6 or g.1744.peg.3127 or g.1744.peg.350 | -
3-hydroxyacyl-CoA dehydrogenase (3-oxooctanoyl-CoA) | 3-Oxooctanoyl-CoA + H+ + NADH <=> (S)-3-Hydroxyoctanoyl-CoA + NAD+ | cytoplasm | 1.1.1.35, 1.1.1.211 | (g.1744.peg.2859 and (g.1744.peg.3127 or g.1744.peg.350 or g.1744.peg.2859 or g.1744.peg.6)) or g.1744.peg.2859 or g.1744.peg.6 or g.1744.peg.3127 or g.1744.peg.350 | -
3-hydroxyacyl-CoA dehydratase (3-hydroxyoctanoyl-CoA) | (S)-3-Hydroxyoctanoyl-CoA <=> H2O + trans-Oct-2-enoyl-CoA | cytoplasm | 4.2.1.17, 4.2.1.74 | g.1744.peg.3127 or g.1744.peg.297 or g.1744.peg.3175 or g.1744.peg.2739 or g.1744.peg.3726 or g.1744.peg.935 | -
acyl-CoA dehydrogenase (octanoyl-CoA), reversed | H+ + NADH + trans-Oct-2-enoyl-CoA => NAD+ + Octanoyl-CoA (n-C8:0CoA) | cytoplasm | 1.3.8.7, 1.3.8.8 | g.1744.peg.1719 or g.1744.peg.2159 or g.1744.peg.411 | -
3-hydroxyacyl-CoA dehydrogenase (3-oxodecanoyl-CoA) | 3-Oxodecanoyl-CoA + H+ + NADH <=> (S)-3-Hydroxydecanoyl-CoA + NAD+ | cytoplasm | 1.1.1.35, 1.1.1.211 | ((g.1744.peg.2859 or g.1744.peg.6 or g.1744.peg.3127 or g.1744.peg.350) and g.1744.peg.2859) or g.1744.peg.350 or g.1744.peg.3127 or g.1744.peg.6 or g.1744.peg.2859 | -
3-hydroxyacyl-CoA dehydratase (3-hydroxydecanoyl-CoA) | (S)-3-Hydroxydecanoyl-CoA <=> trans-Dec-2-enoyl-CoA + H2O | cytoplasm | 4.2.1.17, 4.2.1.74 | g.1744.peg.3726 or g.1744.peg.935 or g.1744.peg.3127 or g.1744.peg.297 or g.1744.peg.3175 or g.1744.peg.2739 | -
acyl-CoA dehydrogenase (decanoyl-CoA), reversed | trans-Dec-2-enoyl-CoA + H+ + NADH => Decanoyl-CoA (n-C10:0CoA) + NAD+ | cytoplasm | 1.3.8.7, 1.3.8.8 | g.1744.peg.1719 or g.1744.peg.2159 or g.1744.peg.411 | -
3-hydroxyacyl-CoA dehydrogenase (3-oxododecanoyl-CoA) | 3-Oxododecanoyl-CoA + H+ + NADH <=> (S)-3-Hydroxydodecanoyl-CoA + NAD+ | cytoplasm | 1.1.1.35, 1.1.1.211 | ((g.1744.peg.350 or g.1744.peg.3127 or g.1744.peg.6 or g.1744.peg.2859) and g.1744.peg.2859) or g.1744.peg.3127 or g.1744.peg.350 or g.1744.peg.2859 or g.1744.peg.6 | -
3-hydroxyacyl-CoA dehydratase (3-hydroxydodecanoyl-CoA) | (S)-3-Hydroxydodecanoyl-CoA <=> trans-Dodec-2-enoyl-CoA + H2O | cytoplasm | 4.2.1.17, 4.2.1.74 | g.1744.peg.3175 or g.1744.peg.297 or g.1744.peg.3127 or g.1744.peg.2739 or g.1744.peg.3726 or g.1744.peg.935 | -
acyl-CoA dehydrogenase (dodecanoyl-CoA), reversed | trans-Dodec-2-enoyl-CoA + H+ + NADH => Dodecanoyl-CoA (n-C12:0CoA) + NAD+ | cytoplasm | 1.3.8.7, 1.3.8.8 | g.1744.peg.411 or g.1744.peg.2159 or g.1744.peg.1719 | -
3-hydroxyacyl-CoA dehydrogenase (3-oxotetradecanoyl-CoA) | 3-Oxotetradecanoyl-CoA + H+ + NADH <=> (S)-3-Hydroxytetradecanoyl-CoA + NAD+ | cytoplasm | 1.1.1.35, 1.1.1.211 | (g.1744.peg.2859 and (g.1744.peg.350 or g.1744.peg.3127 or g.1744.peg.6 or g.1744.peg.2859)) or g.1744.peg.350 or g.1744.peg.3127 or g.1744.peg.6 or g.1744.peg.2859 | -
3-hydroxyacyl-CoA dehydratase (3-hydroxytetradecanoyl-CoA) | (S)-3-Hydroxytetradecanoyl-CoA <=> H2O + trans-Tetradec-2-enoyl-CoA | cytoplasm | 4.2.1.17, 4.2.1.74 | g.1744.peg.2739 or g.1744.peg.3175 or g.1744.peg.3127 or g.1744.peg.297 or g.1744.peg.935 or g.1744.peg.3726 | -
acyl-CoA dehydrogenase (tetradecanoyl-CoA), reversed | H+ + NADH + trans-Tetradec-2-enoyl-CoA => NAD+ + Tetradecanoyl-CoA (n-C14:0CoA) | cytoplasm | 1.3.8.7, 1.3.8.8 | g.1744.peg.1719 or g.1744.peg.2159 or g.1744.peg.411 | -
3-hydroxyacyl-CoA dehydrogenase (3-oxohexadecanoyl-CoA) | 3-oxopalmitoyl-CoA(4-) + H+ + NADH <=> (S)-3-Hydroxyhexadecanoyl-CoA + NAD+ | cytoplasm | 1.1.1.35, 1.1.1.211 | (g.1744.peg.2859 and (g.1744.peg.3127 or g.1744.peg.350 or g.1744.peg.2859 or g.1744.peg.6)) or g.1744.peg.3127 or g.1744.peg.350 or g.1744.peg.2859 or g.1744.peg.6 | -
3-hydroxyacyl-CoA dehydratase (3-hydroxyhexadecanoyl-CoA) | (S)-3-Hydroxyhexadecanoyl-CoA <=> H2O + trans-Hexadec-2-enoyl-CoA | cytoplasm | 4.2.1.17, 4.2.1.74 | g.1744.peg.935 or g.1744.peg.3726 or g.1744.peg.2739 or g.1744.peg.3127 or g.1744.peg.297 or g.1744.peg.3175 | -
acyl-CoA dehydrogenase (hexadecanoyl-CoA), irreversible | H+ + trans-Hexadec-2-enoyl-CoA + NADH => NAD+ + Palmitoyl-CoA (n-C16:0CoA) | cytoplasm | 1.3.8.7, 1.3.8.8 | g.1744.peg.411 or g.1744.peg.1719 or g.1744.peg.2159 | -
3-hydroxyadipyl-CoA dehydrogenase (NAD+) | (3S)-3-Hydroxyadipyl-CoA + NAD+ => H+ + NADH + 3-Oxoadipyl-CoA | cytoplasm | 1.1.1.35, 1.1.1.157 | ((g.1744.peg.6 or g.1744.peg.2859 or g.1744.peg.350 or g.1744.peg.3127) and g.1744.peg.2859) or g.1744.peg.350 or g.1744.peg.3127 or g.1744.peg.6 or g.1744.peg.2859 | -
Beta-ketoacyl-ACP synthase | Acetyl-ACP + H+ + Malonyl-[acyl-carrier protein] => acyl carrier protein + Acetoacetyl-ACP + CO2 | cytoplasm | 2.3.1.41, 2.3.1.-, 2.3.1.179, 2.3.1.180, 2.3.1.85, 2.3.1.86 | (g.1744.peg.444 and unknown gene) or g.1744.peg.3497 | -
3-oxoacyl-[acyl-carrier-protein] reductase (n-C4:0) | Acetoacetyl-ACP + H+ + NADPH <=> (3R)-3-Hydroxyacyl-[acyl-carrier protein] + NADP+ | cytoplasm | 1.1.1.100 | g.1744.peg.1600 or g.1744.peg.71 or g.1744.peg.2765 or g.1744.peg.1254 or g.1744.peg.2890 or g.1744.peg.3440 or g.1744.peg.3383 or g.1744.peg.361 | -
3-hydroxyacyl-[acyl-carrier-protein] dehydratase (n-C4:0) | (3R)-3-Hydroxyacyl-[acyl-carrier protein] => But-2-enoyl-[acyl-carrier protein] + H2O | cytoplasm | 4.2.1.59, 4.2.1.58 | - | -
Enoyl-[acyl-carrier-protein] reductase (NADH) (n-C4:0) | But-2-enoyl-[acyl-carrier protein] + H+ + NADH => Butyryl-ACP (n-C4:0ACP) + NAD+ | cytoplasm | 1.3.1.9, 2.3.1.- | g.1744.peg.3537 | -
3-oxoacyl-[acyl-carrier-protein] synthase (n-C6:0) | Butyryl-ACP (n-C4:0ACP) + H+ + Malonyl-[acyl-carrier protein] => 3-Oxohexanoyl-[acyl-carrier protein] + acyl carrier protein + CO2 | cytoplasm | 2.3.1.41, 2.3.1.86 | (unknown gene and g.1744.peg.444) or g.1744.peg.3497 | -
3-oxoacyl-[acyl-carrier-protein] reductase (n-C6:0) | 3-Oxohexanoyl-[acyl-carrier protein] + H+ + NADPH <=> (R)-3-Hydroxyhexanoyl-[acyl-carrier protein] + NADP+ | cytoplasm | 1.1.1.100, 2.3.1.-, 2.3.1.85, 2.3.1.86 | g.1744.peg.361 or g.1744.peg.3383 or g.1744.peg.3440 or g.1744.peg.2890 or g.1744.peg.1254 or g.1744.peg.71 or g.1744.peg.2765 or g.1744.peg.1600 | -
3-hydroxyacyl-[acyl-carrier-protein] dehydratase (n-C6:0) | (R)-3-Hydroxyhexanoyl-[acyl-carrier protein] => H2O + trans-Hex-2-enoyl-[acyl-carrier protein] | cytoplasm | 4.2.1.59, 2.3.1.-, 2.3.1.85, 2.3.1.86, 4.2.1.58 | - | -
Enoyl-[acyl-carrier-protein] reductase (NADH) (n-C6:0) | H+ + NADH + trans-Hex-2-enoyl-[acyl-carrier protein] => Hexanoyl-ACP (n-C6:0ACP) + NAD+ | cytoplasm | 1.3.1.9, 2.3.1.- | g.1744.peg.3537 | -
3-oxoacyl-[acyl-carrier-protein] synthase (n-C8:0) | H+ + Hexanoyl-ACP (n-C6:0ACP) + Malonyl-[acyl-carrier protein] => 3-Oxooctanoyl-[acyl-carrier protein] + acyl carrier protein + CO2 | cytoplasm | 2.3.1.41, 2.3.1.86 | (unknown gene and g.1744.peg.444) or g.1744.peg.3497 | -
3-oxoacyl-[acyl-carrier-protein] reductase (n-C8:0) | 3-Oxooctanoyl-[acyl-carrier protein] + H+ + NADPH <=> (R)-3-Hydroxyoctanoyl-[acyl-carrier protein] + NADP+ | cytoplasm | 1.1.1.100, 2.3.1.-, 2.3.1.85, 2.3.1.86 | g.1744.peg.1600 or g.1744.peg.2765 or g.1744.peg.71 or g.1744.peg.1254 or g.1744.peg.2890 or g.1744.peg.3383 or g.1744.peg.3440 or g.1744.peg.361 | -
3-hydroxyacyl-[acyl-carrier-protein] dehydratase (n-C8:0) | (R)-3-Hydroxyoctanoyl-[acyl-carrier protein] => H2O + trans-Oct-2-enoyl-[acyl-carrier protein] | cytoplasm | 4.2.1.59, 2.3.1.-, 2.3.1.85, 2.3.1.86, 4.2.1.58, 4.2.1.61 | - | -
Enoyl-[acyl-carrier-protein] reductase (NADH) (n-C8:0) | H+ + NADH + trans-Oct-2-enoyl-[acyl-carrier protein] => NAD+ + Octanoyl-ACP (n-C8:0ACP) | cytoplasm | 1.3.1.9, 2.3.1.- | g.1744.peg.3537 | -
3-oxoacyl-[acyl-carrier-protein] synthase (n-C10:0) | H+ + Malonyl-[acyl-carrier protein] + Octanoyl-ACP (n-C8:0ACP) => 3-Oxodecanoyl-[acyl-carrier protein] + acyl carrier protein + CO2 | cytoplasm | 2.3.1.41, 2.3.1.86 | (g.1744.peg.444 and unknown gene) or g.1744.peg.3497 | -
3-oxoacyl-[acyl-carrier-protein] reductase (n-C10:0) | 3-Oxodecanoyl-[acyl-carrier protein] + H+ + NADPH <=> (R)-3-Hydroxydecanoyl-[acyl-carrier protein] + NADP+ | cytoplasm | 1.1.1.100, 2.3.1.-, 2.3.1.85, 2.3.1.86 | g.1744.peg.71 or g.1744.peg.2765 or g.1744.peg.1600 or g.1744.peg.361 or g.1744.peg.3383 or g.1744.peg.3440 or g.1744.peg.2890 or g.1744.peg.1254 | -
3-hydroxyacyl-[acyl-carrier-protein] dehydratase (n-C10:0) | (R)-3-Hydroxydecanoyl-[acyl-carrier protein] => H2O + trans-Dec-2-enoyl-[acyl-carrier protein] | cytoplasm | 4.2.1.59, 2.3.1.-, 2.3.1.85, 2.3.1.86, 4.2.1.58, 4.2.1.60, 4.2.1.61 | - | -
Enoyl-[acyl-carrier-protein] reductase (NADH) (n-C10:0) | H+ + NADH + trans-Dec-2-enoyl-[acyl-carrier protein] => Decanoyl-ACP (n-C10:0ACP) + NAD+ | cytoplasm | 1.3.1.9, 2.3.1.- | g.1744.peg.3537 | -
3-oxoacyl-[acyl-carrier-protein] synthase (n-C12:0) | Decanoyl-ACP (n-C10:0ACP) + H+ + Malonyl-[acyl-carrier protein] => 3-Oxododecanoyl-[acyl-carrier protein] + acyl carrier protein + CO2 | cytoplasm | 2.3.1.41, 2.3.1.86 | (unknown gene and g.1744.peg.444) or g.1744.peg.3497 | -
3-oxoacyl-[acyl-carrier-protein] reductase (n-C12:0) | 3-Oxododecanoyl-[acyl-carrier protein] + H+ + NADPH <=> (R)-3-Hydroxydodecanoyl-[acyl-carrier protein] + NADP+ | cytoplasm | 1.1.1.100, 2.3.1.-, 2.3.1.85, 2.3.1.86 | g.1744.peg.2765 or g.1744.peg.71 or g.1744.peg.1600 or g.1744.peg.361 or g.1744.peg.3440 or g.1744.peg.3383 or g.1744.peg.2890 or g.1744.peg.1254 | -
3-hydroxyacyl-[acyl-carrier-protein] dehydratase (n-C12:0) | (R)-3-Hydroxydodecanoyl-[acyl-carrier protein] => H2O + trans-Dodec-2-enoyl-[acyl-carrier protein] | cytoplasm | 4.2.1.59, 2.3.1.-, 2.3.1.85, 2.3.1.86, 4.2.1.58, 4.2.1.60, 4.2.1.61 | - | -
Enoyl-[acyl-carrier-protein] reductase (NADH) (n-C12:0) | H+ + NADH + trans-Dodec-2-enoyl-[acyl-carrier protein] => Dodecanoyl-ACP (n-C12:0ACP) + NAD+ | cytoplasm | 1.3.1.9, 2.3.1.- | g.1744.peg.3537 | -
Fatty Acid Synthase Polyunsaturated Fatty Acid Biosynthesis | 3-Hydroxystearoyl-ACP => (2E)-Octadecenoyl-ACP + H2O | cytoplasm | 2.3.1.85 | g.1744.peg.724 | -